MNXR180804: phospholipid: diacylglycerol acyltransferase (18:1(9Z))

Reaction: 1,2-Diacyl-sn-glycerol (1-octadecanoyl,2-(9Z)-octadecenoyl, 18:0/18:1(9Z)) + 1-octadecanoyl,2-(9Z)-octadecenoyl-sn-glycerol 3-phosphate = Triacylglycerol (18:0/18:1(9Z)/18:1(9Z)) + 1-octadecanoyl-sn-glycero-3-phosphate
Not balanced or not checked.
Compounds:
- 1,2-Diacyl-sn-glycerol (1-octadecanoyl,2-(9Z)-octadecenoyl, 18:0/18:1(9Z)) (MNXM145575; biggM:12dgr1801819Z)
- 1-octadecanoyl,2-(9Z)-octadecenoyl-sn-glycerol 3-phosphate (MNXM145678; biggM:pa1801819Z)
- Triacylglycerol (18:0/18:1(9Z)/18:1(9Z)) (MNXM730417; seedM:cpd30578)
- 1-octadecanoyl-sn-glycero-3-phosphate (MNXM734212; chebi:74565), C21H41O7P, charge -2, SMILES CCCCCCCCCCCCCCCCCC(=O)OC[C@@H](O)COP(=O)([O-])[O-]

The same reaction in each source database:
- ModelSEED rxn35045 (phospholipid: diacylglycerol acyltransferase (18:1(9Z)); R_PLDAGAT1801819Z1819Z2): 1,2-Diacyl-sn-glycerol (1-octadecanoyl,2-(9Z)-octadecenoyl, 18:0/18:1(9Z)) + 1-octadecanoyl,2-(9Z)-octadecenoyl-sn-glycerol 3-phosphate = 1-octadecanoyl-sn-glycerol 3-phosphate + Triacylglycerol (18:0/18:1(9Z)/18:1(9Z))
